Pathway figure: Various pathways regulation of PD-1/PD-L1 expression
Paper: PD-1/PD-L1 pathway: current researches in cancer. Yanyan Han, et al. Am J Cancer Res. 2020;10(3):727-742. PMC7136921, F2
Candidate Homo sapiens genes, from OCR of the figure and alias matching: STAT3, JAK1, JAK2, JAK3, TYK2, AKT1, AKT2, AKT3, WNT1, WNT2, WNT2B, WNT3, WNT3A, WNT4, WNT6, WNT7A, WNT7B, WNT8A, WNT8B, WNT9A, WNT9B, WNT10A, WNT10B, WNT11, WNT16, WNT5A, WNT5B, PDCD1, RPL17, NFKB1

Caption: Various pathways regulation of PD-1/PD-L1 expression. PI3K/AKT pathway, MAPK pathway, JAK/STAT pathway, WNT pathway, NF-κB pathway and Hedgehog (Hh) pathway promote the expression of PD-1/PD-L1 axis.
